Type: peptide

Targets:
- SST1 receptor [SSTR1] (antagonist; pKi 5.0-5.3; human; PMID 12616335)
- SST2 receptor [SSTR2] (antagonist, selective; pKd 8.1-8.9; human; PMID 12616335)
- SST3 receptor [SSTR3] (antagonist; pKi 6.2-6.7; human; PMID 10818261)
- SST4 receptor [SSTR4] (antagonist; pKi 5.8-6.0; human; PMID 12616335)
- SST5 receptor [SSTR5] (antagonist; pKi 6.4-8.0; human; PMID 12616335)
- SST5 receptor [Sstr5] (antagonist; pKi 6.6-7.5; mouse; PMID 10818261)

Ligand: [D-Tyr8]CYN 154806